Reaction: ATP + 1D-myo-Inositol 1,3,4,5-tetrakisphosphate <-> ADP + 1D-myo-Inositol 1,3,4,5,6-pentakisphosphate (SABIO-RK)

Arabidopsis thaliana: inositol-polyphosphate multikinase (EC 2.7.1.151), IPK2a (Q9LY23). Source: Molecular and biochemical characterization of two plant inositol polyphosphate 6-/3-/5-kinases (PMID 12226109).
  ATP + 1D-myo-Inositol 1,3,4,5-tetrakisphosphate => ADP + 1D-myo-Inositol 1,3,4,5,6-pentakisphosphate; recombinant; pH 7.5, 37 °C; Vmax 1.6e-06 ± 7.333e-07 mol s^-1 g^-1, Vmax/Km(1D-myo-Inositol 1,3,4,5-tetrakisphosphate) 0.1033 l g^-1 s^-1, Km(1D-myo-Inositol 1,3,4,5-tetrakisphosphate) 1.55e-05 ± 3.1e-06 M, concentration(unknown compound) 0.005 to 0.01 mg/ml, concentration(1D-myo-Inositol 1,3,4,5-tetrakisphosphate) 2.5e-07 to 2e-05 M, concentration(ATP) 0.001 M
Homo sapiens: inositol-polyphosphate multikinase (EC 2.7.1.151), IPMK (Q8NFU5). Source: The human homolog of the rat inositol phosphate multikinase is an inositol 1,3,4,6-tetrakisphosphate 5-kinase (PMID 12223481).
  1D-myo-Inositol 1,3,4,5-tetrakisphosphate + ATP => ADP + 1D-myo-Inositol 1,3,4,5,6-pentakisphosphate; rate law Michaelis-Menten; recombinant; pH 7.2, 37 °C; Km(1D-myo-Inositol 1,3,4,5-tetrakisphosphate) 1.29e-07 M, concentration(1D-myo-Inositol 1,3,4,5-tetrakisphosphate) 5e-08 to 2e-07 M, Vmax/Km(1D-myo-Inositol 1,3,4,5-tetrakisphosphate) 0.15 l g^-1 s^-1, concentration(ATP) 0.005 M, Vmax 1.833e-08 mol s^-1 g^-1